Famotidine (JP19/USP/INN)
KEGG drug D00318
Also called: Fluxid (TN); Pepcid (TN)

Properties
  Formula: C8H15N7O2S3
  Exact mass: 337.0449
  Mol weight: 337.45

Efficacy
  Anti-ulcerative, H2 receptor antagonist

Diseases
  Duodenal ulcer
  Gastric ulcer
  Gastroesophageal reflux disease
  Zollinger-Ellison syndrome

Targets
  HRH2

Pathways of the targets
  Calcium signaling pathway (hsa04020)
  Neuroactive ligand-receptor interaction (hsa04080)
  Gastric acid secretion (hsa04971)

Metabolism
  Transporter: SLC22A2, SLC22A8

Interactions
  CYP inhibition: CYP1A2
  Transporter inhibition: SLC22A2, SLC22A3

Class
  Gastrointestinal agent
  DG01975  Agents for peptic ulcer
  DG01481  Histamine receptor H2 antagonist
  Metabolizing enzyme inhibitor
  DG01634  CYP1A2 inhibitor
  Transporter substrate
  DG02854  SLC22A2 substrate
  DG02860  SLC22A8 substrate
  Transporter inhibitor
  DG02863  SLC22A2 inhibitor
  DG02881  SLC22A3 inhibitor

Products
  FAMOTIDINE (A-S Medication Solutions), FAMOTIDINE (A-S Medication Solutions), FAMOTIDINE (A-S Medication Solutions), FAMOTIDINE (A-S Medication Solutions), FAMOTIDINE (A-S Medication Solutions), FAMOTIDINE (A-S Medication Solutions), FAMOTIDINE (A-S Medication Solutions), FAMOTIDINE (A-S Medication Solutions), FAMOTIDINE (A-S Medication Solutions), FAMOTIDINE (A-S Medication Solutions), FAMOTIDINE (A-S Medication Solutions), FAMOTIDINE (A-S Medication Solutions), FAMOTIDINE (A-S Medication Solutions), FAMOTIDINE (ANI Pharmaceuticals), FAMOTIDINE (Advanced Rx Pharmacy of Tennessee), FAMOTIDINE (Advanced Rx of Tennessee), FAMOTIDINE (Ajanta Pharma USA), FAMOTIDINE (Akorn), FAMOTIDINE (Alembic Pharmaceuticals Limited), FAMOTIDINE (Alembic Pharmaceuticals), FAMOTIDINE (American Health Packaging), FAMOTIDINE (Amneal Pharmaceuticals NY LLC), FAMOTIDINE (Amneal Pharmaceuticals NY LLC), FAMOTIDINE (Aphena Pharma Solutions - Tennessee), FAMOTIDINE (Aphena Pharma Solutions - Tennessee), FAMOTIDINE (Ascend Laboratories), FAMOTIDINE (Ascend Laboratories), FAMOTIDINE (Ascend Laboratories), FAMOTIDINE (Asclemed USA), FAMOTIDINE (Aurobindo Pharma Limited), FAMOTIDINE (Aurobindo Pharma Limited), FAMOTIDINE (AvPAK), FAMOTIDINE (AvPAK), FAMOTIDINE (Baxter Healthcare Corporation), FAMOTIDINE (Biocon Pharma), FAMOTIDINE (BluePoint Laboratories), FAMOTIDINE (Bryant Ranch Prepack), FAMOTIDINE (Bryant Ranch Prepack), FAMOTIDINE (Bryant Ranch Prepack), FAMOTIDINE (Bryant Ranch Prepack), FAMOTIDINE (Bryant Ranch Prepack), FAMOTIDINE (Bryant Ranch Prepack), FAMOTIDINE (Bryant Ranch Prepack), FAMOTIDINE (Bryant Ranch Prepack), FAMOTIDINE (Bryant Ranch Prepack), FAMOTIDINE (Bryant Ranch Prepack), FAMOTIDINE (Bryant Ranch Prepack), FAMOTIDINE (Bryant Ranch Prepack), FAMOTIDINE (Bryant Ranch Prepack), FAMOTIDINE (Bryant Ranch Prepack), FAMOTIDINE (Bryant Ranch Prepack), FAMOTIDINE (Bryant Ranch Prepack), FAMOTIDINE (Bryant Ranch Prepack), FAMOTIDINE (Camber Pharmaceuticals), FAMOTIDINE (Camber Pharmaceuticals), FAMOTIDINE (Cardinal Health 107), FAMOTIDINE (Cardinal Health 107), FAMOTIDINE (Carlsbad Technology), FAMOTIDINE (Carnegie Pharmaceuticals LLC), FAMOTIDINE (Chartwell RX), FAMOTIDINE (Contract Pharmacal Corp.), FAMOTIDINE (DR. REDDY'S LABORATORIES), FAMOTIDINE (Direct_Rx), FAMOTIDINE (Dr.Reddy's Laboratories Limited), FAMOTIDINE (Fresenius Kabi USA), FAMOTIDINE (Fresenius Kabi USA), FAMOTIDINE (Fresenius Kabi USA), FAMOTIDINE (Golden State Medical Supply), FAMOTIDINE (Golden State Medical Supply), FAMOTIDINE (HAWAII REPACK), FAMOTIDINE (HF Acquisition Co LLC), FAMOTIDINE (Hikma Pharmaceuticals USA), FAMOTIDINE (Lannett Company), FAMOTIDINE (Legacy Pharmaceutical Packaging), FAMOTIDINE (Lifestar Pharma LLC), FAMOTIDINE (Lupin Pharmaceuticals), FAMOTIDINE (Lupin Pharmaceuticals), FAMOTIDINE (Major Pharmaceuticals), FAMOTIDINE (Medical Purchasing Solutions), FAMOTIDINE (Medical Purchasing Solutions), FAMOTIDINE (Medical Purchasing Solutions), FAMOTIDINE (Micro Labs Limited), FAMOTIDINE (Mylan Institutional LLC), FAMOTIDINE (NCS HealthCare of KY), FAMOTIDINE (Navinta LLC), FAMOTIDINE (NorthStar Rx LLC), FAMOTIDINE (Northwind Health Company), FAMOTIDINE (Northwind Health Company), FAMOTIDINE (Northwind Health Company), FAMOTIDINE (Northwind Health Company), FAMOTIDINE (Novadoz Pharmaceuticals LLC), FAMOTIDINE (Novadoz Pharmaceuticals LLC), FAMOTIDINE (NuCare Pharmaceuticals), FAMOTIDINE (NuCare Pharmaceuticals), FAMOTIDINE (NuCare Pharmaceuticals), FAMOTIDINE (NuCare Pharmaceuticals), FAMOTIDINE (NuCare Pharmaceuticals), FAMOTIDINE (NuCare Pharmaceuticals), FAMOTIDINE (NuCare Pharmaceuticals), FAMOTIDINE (NuCare Pharmceuticals), FAMOTIDINE (PD-Rx Pharmaceuticals), FAMOTIDINE (PD-Rx Pharmaceuticals), FAMOTIDINE (PD-Rx Pharmaceuticals), FAMOTIDINE (PD-Rx Pharmaceuticals), FAMOTIDINE (PD-Rx Pharmaceuticals), FAMOTIDINE (PD-Rx Pharmaceuticals), FAMOTIDINE (PD-Rx Pharmaceuticals), FAMOTIDINE (Preferred Pharmaceuticals), FAMOTIDINE (Preferred Pharmaceuticals), FAMOTIDINE (Preferred Pharmaceuticals), FAMOTIDINE (Preferred Pharmaceuticals), FAMOTIDINE (Preferred Pharmaceuticals), FAMOTIDINE (Preferred Pharmaceuticals), FAMOTIDINE (Preferred Pharmaceuticals), FAMOTIDINE (Preferred Pharmaceuticals), FAMOTIDINE (Proficient Rx LP), FAMOTIDINE (Proficient Rx LP), FAMOTIDINE (Proficient Rx LP), FAMOTIDINE (Proficient Rx LP), FAMOTIDINE (Proficient Rx LP), FAMOTIDINE (Proficient Rx LP), FAMOTIDINE (Proficient Rx LP), FAMOTIDINE (Proficient Rx LP), FAMOTIDINE (Proficient Rx LP), FAMOTIDINE (Proficient Rx LP), FAMOTIDINE (Proficient Rx LP), FAMOTIDINE (Quality Care Products), FAMOTIDINE (REMEDYREPACK), FAMOTIDINE (REMEDYREPACK), FAMOTIDINE (REMEDYREPACK), FAMOTIDINE (REMEDYREPACK), FAMOTIDINE (REMEDYREPACK), FAMOTIDINE (Redpharm Drug), FAMOTIDINE (Redpharm Drug), FAMOTIDINE (Redpharm Drug), FAMOTIDINE (Rising Pharma Holdings), FAMOTIDINE (ST. MARY'S MEDICAL PARK PHARMACY), FAMOTIDINE (ST. MARY'S MEDICAL PARK PHARMACY), FAMOTIDINE (Safecor Health), FAMOTIDINE (Sagent Pharmaceuticals), FAMOTIDINE (Sportpharm LLC), FAMOTIDINE (St. Mary's Medical Park Pharmacy), FAMOTIDINE (Teva Pharmaceuticals USA), FAMOTIDINE (Unit Dose Solutions), FAMOTIDINE (Upsher-Smith Laboratories), FAMOTIDINE (Westminster Pharmaceuticals), FAMOTIDINE (XLCare Pharmaceuticals), FAMOTIDINE (Zydus Lifesciences Limited), FAMOTIDINE (Zydus Pharmaceuticals USA), FAMOTIDINE (Zydus Pharmaceuticals USA), FAMOTIDINE (direct rx), FAMOTIDINE (direct rx), PEPCID (Bausch Health US LLC)

Classification
  Anatomical Therapeutic Chemical (ATC) classification > A ALIMENTARY TRACT AND METABOLISM > A02 DRUGS FOR ACID RELATED DISORDERS > A02B DRUGS FOR PEPTIC ULCER AND GASTRO-OESOPHAGEAL REFLUX DISEASE (GORD) > A02BA H2-receptor antagonists > A02BA03 Famotidine
  USP drug classification > Gastrointestinal Agents > Histamine2 (H2) Receptor Antagonists > Famotidine
  Therapeutic category of drugs in Japan > 2  Agents affecting individual organs > 23  Digestive organ agents > 232  Peptic ulcer agents > 2325  H2 blockers
  Classification of Japanese OTC drugs > Agents for digestive organs > 09 Histamine H2 receptor blocker containing drugs
  Risk category of Japanese OTC drugs > First-class OTC drugs > Inorganic and organic chemicals > Famotidine
  Drug groups > Gastrointestinal agent > DG01975  Agents for peptic ulcer > DG01481  Histamine receptor H2 antagonist
  Drug groups > Metabolizing enzyme inhibitor > DG01634  CYP1A2 inhibitor
  Drug groups > Transporter substrate > DG02854  SLC22A2 substrate
  Drug groups > Transporter substrate > DG02860  SLC22A8 substrate
  Drug groups > Transporter inhibitor > DG02863  SLC22A2 inhibitor
  Drug groups > Transporter inhibitor > DG02881  SLC22A3 inhibitor
  Target-based classification of drugs > G Protein-coupled receptors > Rhodopsin family > Histamine > HRH2
  Drugs listed in the Japanese Pharmacopoeia > Chemicals
  Drug metabolizing enzymes and transporters [br08309.html] > Drug metabolizing enzymes
  Drug metabolizing enzymes and transporters [br08309.html] > Drug transporters
  Rx-to-OTC switch list in the USA [br08315.html]
  Rx-to-OTC switch list in Japan [br08314.html]

Comment
  Therapeutic category: 2325
  ATC code: A02BA03
  Product: D00318<JP/US>
  Product (mixture): D11575<US>

Cross-references
  CAS: 76824-35-6
  PubChem: 7847384
  ChEBI: 4975
  LigandBox: D00318
  J-GLOBAL: J22.992J
